Type: protein
Organism: Homo sapiens

Targets:
[this protein] up-regulates Actin_cytoskeleton_reorganization (phenotype) (indirect). PMID 33622779
[this protein] up-regulates [this protein] by phosphorylation at Tyr261. PMID 15735735
[this protein] stabilizes [this protein] by phosphorylation at Tyr261. PMID 15735735
[this protein] up-regulates the activity of CAT by phosphorylation at Tyr386, Tyr231. PMID 12777400
[this protein] up-regulates CAT by phosphorylation at Tyr386, Tyr231. PMID 12950161
[this protein] up-regulates CEBPB by phosphorylation at Tyr78. PMID 19563810
[this protein] up-regulates the activity of GPX1 by phosphorylation at Tyr98. PMID 12893824
[this protein] up-regulates the activity of IRF3 by phosphorylation at Tyr292. PMID 30842273
[this protein] up-regulates LGALS3 by phosphorylation at Tyr118, Tyr79. PMID 20150913
[this protein] up-regulates the activity of PDGFRB by phosphorylation at Tyr686. PMID 19275932
[this protein] up-regulates the activity of RIN1 by phosphorylation. PMID 15886098
[this protein] up-regulates SIVA1 by phosphorylation at Tyr34. PMID 11278261
[this protein] destabilizes [this protein] by phosphorylation at Tyr439. PMID 15735735
[this protein] down-regulates CRK by phosphorylation at Tyr221. PMID 15886098
[this protein] down-regulates PSMA7 by phosphorylation at Tyr153. PMID 16678104

Regulator: ABL2
Identifier: P42684
Protein name: Tyrosine-protein kinase ABL2